Equation: D-mannose 6-phosphate = 2-deoxy-4-epi-scyllo-inosose + phosphate
Participants:
- D-mannose 6-phosphate [D-mannopyranose 6-phosphate(2−)]: CHEBI:58735; formula C6H11O9P, charge -2; SMILES O=P([O-])([O-])OC[C@H]1OC(O)[C@@H](O)[C@@H](O)[C@@H]1O
- 2-deoxy-4-epi-scyllo-inosose: CHEBI:232323; formula C6H10O5, charge 0; SMILES O=C1C[C@@H](O)[C@@H](O)[C@@H](O)[C@@H]1O
- phosphate [hydrogenphosphate]: CHEBI:43474; formula HO4P, charge -2; SMILES O=P([O-])([O-])O
Reaction SMILES (left to right): O=P([O-])([O-])OC[C@H]1OC(O)[C@@H](O)[C@@H](O)[C@@H]1O>>O=C1C[C@@H](O)[C@@H](O)[C@@H](O)[C@@H]1O.O=P([O-])([O-])O
Status: approved, chemically balanced.

Enzymes curated in Swiss-Prot (2 proteins, 2 organisms):
- Nostoc punctiforme (strain ATCC 29133 / PCC 73102): eboD (B2J3A9; physiological direction left-to-right; experimental; PMID:39404639)
- Sporocytophaga myxococcoides (strain ATCC 10010 / DSM 11118 / NCIMB 9920 / NRS 142): eboD (P0DY70; physiological direction left-to-right; experimental; PMID:39404639)

Literature: PMID:39404639

Enzyme classification: EC 4.2.3.230, 2-deoxy-4-epi-scyllo-inosose synthase
Cross-references: MetaCyc RXN-24945; KEGG R13490
Rhea entry RHEA:82407.
